# Fetal spinal cord
Organism: Homo sapiens
Source: UniProt tissue, tissue

Members (3):
LRSAM1, SOX15, TNFRSF21